MNXR162811: Triacylglycerol acylhydrolase (22:6(4Z,7Z,10Z,13Z,16Z,19Z)/20:5(5Z,8Z,11Z,14Z,17Z)/22:6(4Z,7Z,10Z,13Z,16Z,19Z))

Reaction: 1,2-Diacyl-sn-glycerol(22:6(4Z,7Z,10Z,13Z,16Z,19Z)/20:5(5Z,8Z,11Z,14Z,17Z)) + (4Z,7Z,10Z,13Z,16Z,19Z)-docosahexaenoate = Triacylglycerol (22:6(4Z,7Z,10Z,13Z,16Z,19Z)/20:5(5Z,8Z,11Z,14Z,17Z)/22:6(4Z,7Z,10Z,13Z,16Z,19Z)) + H2O
Not balanced or not checked.

The same reaction in each source database:
- BiGG TAGAH_DHA_EPA_DHA_c (Triacylglycerol acylhydrolase (22:6(4Z,7Z,10Z,13Z,16Z,19Z)/20:5(5Z,8Z,11Z,14Z,17Z)/22:6(4Z,7Z,10Z,13Z,16Z,19Z))): H+ + Cervonic acid, C22:6 n-3 + 1,2-Diacyl-sn-glycerol(22:6(4Z,7Z,10Z,13Z,16Z,19Z)/20:5(5Z,8Z,11Z,14Z,17Z)) = H2O H2O + Triacylglycerol (22:6(4Z,7Z,10Z,13Z,16Z,19Z)/20:5(5Z,8Z,11Z,14Z,17Z)/22:6(4Z,7Z,10Z,13Z,16Z,19Z))
